Fish Oils
Mus musculus, Comparative Toxicogenomics Database, MeSH D005395

Fish Oils results in increased expression of mRNA:
- Acadm, Ppara (PMID 18620774)
- Acox1, Sort1 (PMID 24986865)
- Adipoq, Cd36 (PMID 16567512)
- Abcb4 (PMID 9210621)
- CYP4A2 (PMID 10787435)

Fish Oils results in decreased expression of mRNA:
- Acaca, Fasn, Pklr, Scd1 (PMID 18620774)
- Ptgs2 (PMID 14690764)

Fish Oils results in decreased activity of protein:
- Erbb2 (PMID 15867269)
- Srebf1 (PMID 18620774)

Fish Oils results in decreased expression of protein:
- Fasn, Scd1 (PMID 29142166)

Fish Oils results in increased secretion of protein:
- Adipoq (PMID 16567512)

Fish Oils results in increased expression of protein:
- Cpt1a (PMID 29142166)

Fish Oils results in increased activity of protein:
- Ppara (PMID 18620774)

Interactions in context:
- Ethanol inhibits the reaction [Fish Oils results in decreased expression of ACACA mRNA] (PMID 18620774)
- bisphenol A diglycidyl ether inhibits the reaction [Fish Oils results in increased secretion of ADIPOQ protein] (PMID 16567512)
- PPARG protein inhibits the reaction [Fish Oils results in increased secretion of ADIPOQ protein] (PMID 16567512)
- PPARA affects the reaction [Fish Oils results in increased expression of CYP4A2 mRNA] (PMID 10787435)
- Ethanol inhibits the reaction [Fish Oils results in decreased expression of FASN mRNA] (PMID 18620774)
- Fish Oils affects the reaction [NR1H4 protein affects the expression of GSTA1 mRNA] (PMID 29142166)
- Fish Oils affects the reaction [NR1H4 protein affects the expression of GSTA2 mRNA] (PMID 29142166)
- Fish Oils affects the reaction [NR1H4 protein affects the expression of HMOX1 mRNA] (PMID 29142166)
- Fish Oils inhibits the reaction [Tetrachlorodibenzodioxin results in decreased expression of HPGD protein] (PMID 21653731)
- Fish Oils inhibits the reaction [deoxynivalenol results in increased expression of IL6 protein] (PMID 14690764)
- Fish Oils inhibits the reaction [deoxynivalenol results in increased phosphorylation of MAPK1 protein] (PMID 14690764)
- Fish Oils inhibits the reaction [deoxynivalenol results in increased phosphorylation of MAPK3 protein] (PMID 14690764)
- Fish Oils inhibits the reaction [deoxynivalenol results in increased phosphorylation of MAPK8 protein] (PMID 14690764)
- Fish Oils inhibits the reaction [deoxynivalenol results in increased phosphorylation of MAPK9 protein] (PMID 14690764)
- Fish Oils affects the reaction [NR1H4 protein affects the expression of NR0B2 mRNA] (PMID 29142166)
- Fish Oils affects the reaction [NR1H4 protein affects the expression of PPARA mRNA] (PMID 29142166)
- Fish Oils affects the reaction [NR1H4 protein affects the expression of TIMP1 mRNA] (PMID 29142166)
- Fish Oils inhibits the reaction [Tetrachlorodibenzodioxin results in decreased expression of PGR mRNA] (PMID 21653731)
- Ethanol inhibits the reaction [Fish Oils results in decreased expression of PKLR mRNA] (PMID 18620774)
- Ethanol inhibits the reaction [Fish Oils results in increased expression of PPARA mRNA] (PMID 18620774)
- Ethanol inhibits the reaction [Fish Oils results in decreased expression of SCD1 mRNA] (PMID 18620774)
- Fish Oils inhibits the reaction [Tetrachlorodibenzodioxin results in increased expression of TLR4 mRNA] (PMID 21653731)

Effects on cell and tissue processes:
- Fish Oils affects the reaction [NR1H4 protein affects cholesterol biosynthetic process], in Liver (PMID 29142166)
- Fish Oils affects the reaction [NR1H4 protein affects cholesterol biosynthetic process], in Serum (PMID 29142166)
- Fish Oils affects the reaction [NR1H4 protein affects triglyceride biosynthetic process], in Liver (PMID 29142166)
- Fish Oils affects the reaction [NR1H4 protein affects triglyceride biosynthetic process], in Serum (PMID 29142166)
- Fish Oils results in increased unsaturated fatty acid biosynthetic process, in Liver (PMID 29142166)
